Caption: Processing of Amyloid Precursor Protein (APP) by α, β and γ secretases. The proteolytic cleavage in non-amyloidogenic pathway by α secretase within the Aβ sequence and γ secretase resulting in the formation of soluble APP fragments: APPsα, p3 and p7. The APP processing by secretases β and γ in the amyloidogenic pathway leads to the formation of C-terminal APP domain AICD and soluble Aβ37–40 or insoluble Aβ42, which depends on the γ secretase cleaving site. Aβ42 aggregates into amyloid plaques in the brain tissue.
Paper: Unfolded Protein Response and PERK Kinase as a New Therapeutic Target in the Pathogenesis of Alzheimer’s Disease. Wioletta Rozpędek, et al. Curr Med Chem. ;22(27):3169-3184. PMC5010237, F1
Pathway figure: Processing of Amyloid Precursor Protein (APP) by A, B and G secretases
